Adam17: innate immunity interactions
Curated in InnateDB. Organism: Mus musculus.

Adam17 interacts with Rhbdf2 (physical association). anti tag coimmunoprecipitation, fibroblast, embryo, PMID 22246778
MAPK1 interacts with Adam17 (physical association). pull down, PMID 12058067
MAPK1 physically interacts with Adam17 (physical interaction). pull down, PMID 12058067
Phosphorylation of Adam17 by MAPK1 (phosphorylation reaction; MAPK1 as enzyme, Adam17 as enzyme target). protein kinase assay, PMID 12058067
Phosphorylation of Adam17 by MAPK1 (phosphorylation; Adam17 as enzyme target, MAPK1 as enzyme). protein kinase assay, PMID 12058067